MNXR201978: reaction in the MetaNetX namespace

Reaction: L-alanine + 2 ATP + L-tryptophan = cyclo(L-tryptophyl-L-alanyl) + 2 H(+) + 2 ADP + 2 phosphate
Mass and charge balanced.
Compounds:
- L-alanine (MNXM1105732; chebi:57972), C3H7NO2, charge 0, SMILES C[C@H]([NH3+])C(=O)[O-]
- ATP (MNXM3; chebi:30616), C10H12N5O13P3, charge -4, SMILES NC1=NC=NC2=C1N=CN2[C@@H]1O[C@H](COP(=O)([O-])OP(=O)([O-])OP(=O)([O-])[O-])[C@@H](O)[C@H]1O
- L-tryptophan (MNXM741553; chebi:57912), C11H12N2O2, charge 0, SMILES [NH3+][C@@H](CC1=CNC2=C1C=CC=C2)C(=O)[O-]
- cyclo(L-tryptophyl-L-alanyl) (MNXM1378035; chebi:193002), C14H15N3O2, charge 0, SMILES C[C@@H]1NC(=O)[C@H](CC2=CNC3=C2C=CC=C3)NC1=O
- H(+) (MNXM1; mnx:PROTON), H, charge 1, SMILES [H+]
- ADP (MNXM40333; chebi:456216), C10H12N5O10P2, charge -3, SMILES NC1=NC=NC2=C1N=CN2[C@@H]1O[C@H](COP(=O)([O-])OP(=O)([O-])[O-])[C@@H](O)[C@H]1O
- phosphate (MNXM9; chebi:43474), HO4P, charge -2, SMILES [H]OP(=O)([O-])[O-]

The same reaction in each source database:
- Rhea 73763: L-tryptophan + L-alanine + 2 ATP = cyclo(L-tryptophyl-L-alanyl) + 2 ADP + 2 phosphate + 2 H(+)
